Organism: Homo sapiens
Location: Peripheral membrane protein; Cytoplasmic side; Cell junction; synapse; Cytoplasmic vesicle membrane
General function: Carbohydrate transport and metabolism
Specific function: Calcium-binding protein involved in exocytosis of vesicles filled with neurotransmitters and neuropeptides. Probably acts upstream of fusion in the biogenesis or maintenance of mature secretory vesicles. Regulates catecholamine loading of DCVs. May specifically mediate the Ca(2+)-dependent exocytosis of large dense-core vesicles (DCVs) and other dense-core vesicles by acting as a PtdIns(4,5)P2-binding protein that acts at prefusion step following ATP-dependent priming and participates in DCVs-membrane fusion. However, it may also participate in small clear synaptic vesicles (SVs) exocytosis and it is unclear whether its function is related to Ca(2+) triggering
Domains: DUF1041 (PF06292)

## Associated metabolites
Calcium; Dopamine

## References
PMID 15489334, PMID 12168954, PMID 17974005, PMID 16641997, PMID 10574461, PMID 15857609, PMID 12659812, PMID 9289490

Protein: Calcium-dependent secretion activator 1 (gene CADPS, UniProt Q9ULU8, HMDBP07553, locus 3p14.2); also called CAPS-1, Calcium-dependent activator protein for secretion 1